Pathway figure: ICD induced by dying tumor cells
Paper: Oncolytic virus and immunogenic cell death in cancer therapy. GuoXiu Cao, et al. Tumour Virus Res. 2025 Dec;20(NA). PMC12718214, F4
Possible Homo sapiens genes, matched automatically to the figure's text: TNF, IL6, ATF6, EIF2A, XBP1, NLRP3, IL18, IL1B, HMGB1, MYD88, STAT3

Caption: Mechanism of ICD induced by dying tumor cells.ICD is key for enhancing antitumor effects; inducers include chemotherapy [297], RT [125], and OVs [14,235,298]. Viral infection impairs ER protein-folding, causing misfolded protein accumulation [299] triggering ER stress and activating three UPR pathways: IRE1 mediates XBP1 splicing (ER homeostasis); PERK phosphorylates eIF2α (translation attenuation); ATF6 translocates to the nucleus (ER chaperone induction). Sustained ER stress overwhelms these responses, exposing CRT, HMGB1, and ATP. Subsequent ROS/oxidative stress pathways drive release of ROS and DAMPs, shifting tumor cells from survival to death programs [300]. a | CRT (a major DAMP on the surface of dying cells relies on PERK-mediated eIF2α phosphorylation [145]. It interacts with CD91 on phagocytes, promoting IL-6 and TNF expression in DCs and triggering pro-inflammatory Th17 polarization [146]. b | ATP is released extracellularly via vesicles, binding to the ionotropic receptor P2X7 (in a concentration-dependent manner) to activate cytotoxic T cells, promote DC activation, and recruit macrophages and neutrophils [153,159]. It also induces caspase-1-dependent activation of the NLR family, driving inflammasome-mediated secretion of IL-1β and IL-18 (pro-inflammatory) and ultimately activating CTLs and γδ T cells [160,162]. c | HMGB1 is released by activated macrophages or dying tumor cells, binding to TLRs to activate NF-κB and induce inflammation [164,169]. The TLR3/STING pathway releases IFN-I to activate autocrine/paracrine signaling, thereby inhibiting immunogenicity [301]; additionally, TLR4 triggers the MyD88 pathway during ICD to exert immunostimulatory effects [302]. Figure created with Bio GDP
